EC 1.13.11.18: persulfide dioxygenase (BRENDA) (part 2 of 2)

Molecular weight:
- 226000 Da (recombinant full-length Fe(II)-loaded wild-type CstB, gel filtration); Staphylococcus aureus [Shen 2015]
- 298000 Da (recombinant full-length Fe(II)-loaded CstB mutant C408S, gel filtration); Staphylococcus aureus [Shen 2015]
- 35000 Da (SDS-PAGE); Acidianus sp. [Sun 2003]
- 35000 Da (x * 35000, SDS-PAGE); Acidianus brierleyi [Emmel 1986]
- 40000 Da (gel filtration, recombinant wild-type enzyme); Paraburkholderia phytofirmans [Motl 2017]
- 46000 Da; Acidithiobacillus ferrooxidans, Acidithiobacillus thiooxidans [Rohwerder 2003]
- 54000 Da (PAGE); Acidithiobacillus caldus [Ruehl 2018]
- 560000 Da (non denaturating PAGE); Acidianus brierleyi [Emmel 1986]
- 99400 Da (gel filtration); Acidithiobacillus caldus [Ruehl 2018]

pH optimum:
- 5; Acidianus sp. [Sun 2003]
- 6 (coupled persulfide dioxygenase-persulfide transferase activity assay at); Staphylococcus aureus [Shen 2015]
- 7; Acidianus brierleyi [Emmel 1986]
- 7.4 (assay at); Urechis unicinctus, Paraburkholderia phytofirmans [Zhang 2016, Motl 2017]
- 7.6; Acidithiobacillus ferrooxidans [Wang 2014]
- 8; Acidithiobacillus caldus [Wang 2014]

pH range:
- 4-6; Acidianus sp. [Sun 2003]
- 6.5-9.6 (activity range, recombinant enzyme); Acidithiobacillus ferrooxidans [Wang 2014]
- 7.6-8.6 (activity range, recombinant enzyme); Acidithiobacillus caldus [Wang 2014]

Temperature optimum:
- 22 °C (assay at); Paraburkholderia phytofirmans [Motl 2017]
- 25 °C (assay at); Urechis unicinctus [Zhang 2016]
- 25 °C (coupled persulfide dioxygenase-persulfide transferase activity assay at); Staphylococcus aureus [Shen 2015]
- 35 °C; Acidithiobacillus ferrooxidans [Wang 2014]
- 40-45 °C; Acidithiobacillus caldus [Ruehl 2018]
- 45-55 °C; Acidithiobacillus caldus [Wang 2014]
- 65 °C (no activity above); Acidianus brierleyi [Emmel 1986]
- 70 °C; Acidianus sp. [Sun 2003]

Temperature range:
- 20-37 °C (optimal activity at 35°C, more than 88%of its maximum activity between 20°C and 37°C. Very limited SDO activity is detected at 50°C or above); Acidithiobacillus ferrooxidans [Wang 2014]
- 50 °C (not active below); Acidianus brierleyi [Emmel 1986]
- 50-80 °C; Acidianus sp. [Sun 2003]

pI:
- 5.43 (sequence calculation); Acidithiobacillus ferrooxidans [Wang 2014]

Thermal stability:
- 38 °C (mutant C161Y, melting temperature); Homo sapiens [Kabil 2018]
- 44 °C (mutant T136A, melting temperature); Homo sapiens [Kabil 2018]
- 47 °C (mutant L55P, melting temperature); Homo sapiens [Kabil 2018]
- 50 °C (the Tm value for the isolated rhodanese domain (55°C) is slightly higher than for wild-type (50°C) and the enzyme mutant C314S (51.6°C)); Paraburkholderia phytofirmans [Motl 2017]
- 53 °C (mutant R163W, melting temperature); Homo sapiens [Kabil 2018]
- 63 °C (melting temperature); Acidithiobacillus caldus [Ruehl 2018]
- 64 °C (wild-type, melting temperature); Homo sapiens [Kabil 2018]

Stability:
- 2,2'-dipyridyl stabilizes cofactor glutathione, activity is lost upon freezing and thawing; Thiobacillus thioparus [Suzuki 1966]

Storage:
- -20°C, DEAE-cellulose fraction, 7 d, almost complete loss of activity; Thiobacillus thioparus [Suzuki 1966]

Crystal structure:
- wild-type PRF and sulfurtransferase-inactivated C314S mutant with and without glutathione, X-ray diffraction structure determination and analysis at 1.8 A, 2.4 A, and 2.7 A resolution,respectively; Paraburkholderia phytofirmans [Motl 2017]

Cloning:
- expressed in Escherichia coli HB101; Acidianus sp. [Sun 2003]
- expression in Escherichia coli; Acidithiobacillus caldus [Ruehl 2018]
- gene cst, CstB is encoded by the cst operon and is under the transcriptional control of the persulfide sensor CstR and H2S, recombinant expression of full-length wild-type and mutant enzymes and of the N-terminal PDO-RHD domain in Escherichia coli strain Rosetta (DE3); Staphylococcus aureus [Shen 2015]
- gene ethe1, DNA and amino acid sequence determination and analysis, sequence comparisons and phylogenetic tree, expression in Escherichia coli; Arabidopsis thaliana [Holdorf 2012]
- gene sdo, DNA and amino acid sequence determination and analysis, quantitative RT-PCR expression analysis, recombinant overexpression in Escherichia coli strain BL21(DE3); Acidithiobacillus ferrooxidans, Acidithiobacillus caldus [Wang 2014]
- quantitative real-time RT-PCR enzyme expression analysis; Urechis unicinctus [Zhang 2016]
- recombinant expression of wild-type and mutant enzymes in Escherichia coli strain BL21; Paraburkholderia phytofirmans [Motl 2017]

Purification:
- 30% ethanol, DEAE-cellulose; Thiobacillus thioparus [Suzuki 1966]
- recombinant enzyme from Escherichia coli; Arabidopsis thaliana [Holdorf 2012]
- recombinant protein; Acidianus sp. [Sun 2003]
- recombinant wild-type and mutant enzymes from Escherichia coli strain BL21 by nickel affinity chromatography and dialysis; Paraburkholderia phytofirmans [Motl 2017]

Renaturation:
- recombinant His6-tagged wild-type and mutant enzymes from Escherichia coli strain Rosetta (DE3) by nickel affinity chromatography and cleavage of the His-tag by TEV protease, followed by another step of nickel affinity chromatography, and gel filtration to over 95% purity; Staphylococcus aureus [Shen 2015]

Application:
- medicine (the combined oral treatment with metronidazole and N-acetylcysteine is an effective therapy for ethylmalonic encephalopathy which is caused by mutations in the mitochondrial matrix sulfur dioxygenase ETHE1); Mus musculus, Homo sapiens [Viscomi 2010]

Names used:
- AFE_0269; Acidithiobacillus ferrooxidans [Wang 2014]
- BAE27_01805; Acidithiobacillus caldus [Wang 2014]
- BpPRF; Paraburkholderia phytofirmans [Motl 2017]
- cPDO-PT; Staphylococcus aureus [Shen 2015]
- CstB; Staphylococcus aureus [Shen 2015]
- ETHE1; Mus musculus, Homo sapiens, Arabidopsis thaliana [Viscomi 2010, Holdorf 2012, Kabil 2018]
- ETHE1-like sulfur dioxygenase; Acidithiobacillus ferrooxidans, Acidithiobacillus caldus [Wang 2014]
- Ethe2; Arabidopsis thaliana [Lorenz 2018]
- Fe(II)-containing persulfide dioxygenase; Staphylococcus aureus [Shen 2015]
- Gly3; Arabidopsis thaliana [Lorenz 2018]
- PDO; Paraburkholderia phytofirmans, Homo sapiens [Motl 2017, Kabil 2018]
- PRF; Paraburkholderia phytofirmans [Motl 2017]
- SDO; Acidithiobacillus ferrooxidans, Acidithiobacillus thiooxidans, Acidiphilium acidophilum, Acidithiobacillus caldus, Urechis unicinctus [Rohwerder 2003, Wang 2014, Zhang 2016]
- SOR; Acidianus sp. [Sun 2003]
- sulfide dioxygenase; Urechis unicinctus [Zhang 2016]
- sulfur dioxygenase; Arabidopsis thaliana, Acidithiobacillus ferrooxidans, Acidithiobacillus caldus [Holdorf 2012, Wang 2014]
- sulfur oxygenase/reductase; Acidianus sp. [Sun 2003]

References:
[Emmel 1986] Emmel, T.; Sand, W.; König, W.; Bock, E. Evidence for the existence of a sulfur oxygenase in Sulfolobus brierleyi (1986), J. Gen. Microbiol., 132, 3415-3420.
[Suzuki 1966] Suzuki, I.; Silver, M.; Biochim. Biophys. Acta 122, 22-33 (1966) The initial product and properties of the sulfur-oxidizing enzyme of thiobacilli
[Sun 2003] Sun, C.W.; Chen, Z.W.; He, Z.G.; Zhou, P.J.; Liu, S.J. Purification and properties of the sulfur oxygenase/reductase from the acidothermophilic archaeon, Acidianus strain S5 (2003), Extremophiles, 7, 131-134.
[Rohwerder 2003] Rohwerder, T.; Sand, W. The sulfane sulfur of persulfides is the actual substrate of the sulfur-oxidizing enzymes from Acidithiobacillus and Acidiphilium spp (2003), Microbiology, 149, 1699-1710.
[Viscomi 2010] Viscomi, C.; Burlina, A.B.; Dweikat, I.; Savoiardo, M.; Lamperti, C.; Hildebrandt, T.; Tiranti, V.; Zeviani, M. Combined treatment with oral metronidazole and N-acetylcysteine is effective in ethylmalonic encephalopathy (2010), Nat. Med., 16, 869-871.
[Holdorf 2012] Holdorf, M.M.; Owen, H.A.; Lieber, S.R.; Yuan, L.; Adams, N.; Dabney-Smith, C.; Makaroff, C.A. Arabidopsis ETHE1 encodes a sulfur dioxygenase that is essential for embryo and endosperm development (2012), Plant Physiol., 160, 226-236.
[Wang 2014] Wang, H.; Liu, S.; Liu, X.; Li, X.; Wen, Q.; Lin, J. Identification and characterization of an ETHE1-like sulfur dioxygenase in extremely acidophilic Acidithiobacillus spp (2014), Appl. Microbiol. Biotechnol., 98, 7511-7522 .
[Shen 2015] Shen, J.; Keithly, M.E.; Armstrong, R.N.; Higgins, K.A.; Edmonds, K.A.; Giedroc, D.P. Staphylococcus aureus CstB is a novel multidomain persulfide dioxygenase-sulfurtransferase involved in hydrogen sulfide detoxification (2015), Biochemistry, 54, 4542-4554 .
[Zhang 2016] Zhang, L.; Liu, X.; Qin, Z.; Liu, J.; Zhang, Z. Expression characteristics of sulfur dioxygenase and its function adaption to sulfide in echiuran worm Urechis unicinctus (2016), Gene, 593, 334-341 .
[Motl 2017] Motl, N.; Skiba, M.A.; Kabil, O.; Smith, J.L.; Banerjee, R. Structural and biochemical analyses indicate that a bacterial persulfide dioxygenase-rhodanese fusion protein functions in sulfur assimilation (2017), J. Biol. Chem., 292, 14026-14038 .
[Ruehl 2018] Ruehl, P.; Haas, P.; Seipel, D.; Becker, J.; Kletzin, A. Persulfide dioxygenase from Acidithiobacillus caldus variable roles of cysteine residues and hydrogen bond networks of the active site (2018), Front. Microbiol., 9, 1610 .
[Lorenz 2018] Lorenz, C.; Brandt, S.; Borisjuk, L.; Rolletschek, H.; Heinzel, N.; Tohge, T.; Fernie, A.R.; Braun, H.P.; Hildebrandt, T.M. The role of persulfide metabolism during Arabidopsis seed development under light and dark conditions (2018), Front. Plant Sci., 9, 1381 .
[Kabil 2018] Kabil, O.; Motl, N.; Strack, M.; Seravalli, J.; Metzler-Nolte, N.; Banerjee, R. Mechanism-based inhibition of human persulfide dioxygenase by gamma-glutamyl-homocysteinyl-glycine (2018), J. Biol. Chem., 293, 12429-12439 .